Organism: Homo sapiens
Source: DisGeNet, disease

Members (28):
ATXN2, C9orf72, CAMK1G, CD40LG, CFAP410, CHMP2B, DBR1, DPP6, GFAP, GSR, GSTP1, MOBP, NEK1, OPTN, PLA2G4A, PON1, PTGS2, SCFD1, SIGMAR1, SLC1A2, SLC6A1, SOD1, SOD2, SQSTM1, TARDBP, TNFRSF21, TP53, UNC13A

Category: Amyotrophic Lateral Sclerosis With Dementia